MNXR160178: 2-Octaprenyl-3-methyl-6-methoxy-1,4-benzoquinol hydroxylase(NADH,mitochondrial)

Reaction: NADH + 2-Octaprenyl-3-methyl-6-methoxy- 1,4-benzoquinol + H(+) + O2 = 2-Octaprenyl-3-methyl-5-hydroxy-6-methoxy-1,4-benzoquinol + NAD(+) + H2O
Mass and charge balanced.
Compounds:
- NADH (MNXM10; chebi:57945), C21H27N7O14P2, charge -2, SMILES NC(=O)C1=CN([C@@H]2O[C@H](COP(=O)([O-])OP(=O)([O-])OC[C@H]3O[C@@H](N4C=NC5=C4N=CN=C5N)[C@H](O)[C@@H]3O)[C@@H](O)[C@H]2O)C=CC1
- 2-Octaprenyl-3-methyl-6-methoxy- 1,4-benzoquinol (MNXM1363931; biggM:2ommbl), C48H74O3, charge 0, SMILES COC1=CC(O)=C(C)C(CC=C(C)CCC=C(C)CCC=C(C)CCC=C(C)CCC=C(C)CCC=C(C)CCC=C(C)CCC=C(C)C)=C1O
- H(+) (MNXM1; mnx:PROTON), H, charge 1, SMILES [H+]
- O2 (MNXM735438; chebi:15379), O2, charge 0, SMILES O=O
- 2-Octaprenyl-3-methyl-5-hydroxy-6-methoxy-1,4-benzoquinol (MNXM1363937; biggM:2omhmbl), C48H74O4, charge 0, SMILES COC1=C(O)C(O)=C(C)C(CC=C(C)CCC=C(C)CCC=C(C)CCC=C(C)CCC=C(C)CCC=C(C)CCC=C(C)CCC=C(C)C)=C1O
- NAD(+) (MNXM8; chebi:57540), C21H26N7O14P2, charge -1, SMILES NC(=O)C1=CC=C[N+]([C@@H]2O[C@H](COP(=O)([O-])OP(=O)([O-])OC[C@H]3O[C@@H](N4C=NC5=C4N=CN=C5N)[C@H](O)[C@@H]3O)[C@@H](O)[C@H]2O)=C1
- H2O (WATER; mnx:WATER), H2O, charge 0, SMILES [H]O[H]

The same reaction in each source database:
- BiGG OMMBLHXxm (2-Octaprenyl-3-methyl-6-methoxy-1,4-benzoquinol hydroxylase(NADH,mitochondrial)): H2O H2O + Nicotinamide adenine dinucleotide + 2-Octaprenyl-3-methyl-5-hydroxy-6-methoxy-1,4-benzoquinol = H+ + Nicotinamide adenine dinucleotide - reduced + O2 O2 + 2-Octaprenyl-3-methyl-6-methoxy- 1,4-benzoquinol
